Melanin biosynthesis in Streptomyces peucetius subsp. caesius

Class: Pigment biosynthesis

Member: 1,3,6,8-tetrahydroxynaphthalene synthase, gene rppA, UniProt B0FYK7, EC 2.3.1.233
  5 malonyl-CoA + 5 H(+) = naphthalene-1,3,6,8-tetrol + 5 CO2 + 5 CoA + H2O [RHEA:41524] PMID:18612244
  Function: Involved in the biosynthesis of melanin but also various secondary metabolites containing a naphthoquinone ring. Catalyzes the iterative condensation of five CoA-linked malonyl units to form a pentaketide intermediate. THNS subsequently catalyzes the dual intramolecular Claisen and aldol condensations of this linear intermediate to produce the fused ring of 1,3,6,8-tetrahydroxynaphthalene (THN).
  Evidence for the pathway: by similarity
